Proposed terpenoid biosynthesis in cyanobacteria via the MEP pathway
Crystal Structure of Geranylgeranyl Pyrophosphate Synthase (CrtE) Involved in Cyanobacterial Terpenoid Biosynthesis. Yuchi Feng, et al. Front Plant Sci. 2020;11:589. PMC7261888, F1

Proposed terpenoid biosynthesis in cyanobacteria via the MEP pathway. Syn7002 CrtE is a hypothesized functional GGPPS, which could use IPP and DMAPP as substrates to generate GGPP as the final product. The arrows with solid lines indicate that the products are generated naturally in cyanobacteria whilst the arrows with dashed lines indicate that the products could be potentially produced from the corresponding substrates through metabolic engineering. MEP, methylerythritol-4-phosphate; GPPS, geranyl pyrophosphate synthase; FPPS, farnesyl pyrophosphate synthase; GGPPS, geranylgeranyl pyrophosphate synthase.
